Pathway figure: NFKB signaling is essential for resistance to heat stress-induced early stage apoptosis in human umbilical vein endothelial cells
Paper: NF-κB signaling is essential for resistance to heat stress-induced early stage apoptosis in human umbilical vein endothelial cells. Yanan Liu, et al. Sci Rep. 2015;5:13547. PMC4559749, Figure 9
Candidate Homo sapiens genes, from OCR of the figure and alias matching: HSPB1, MAPK3, MAPK9, NFKB1, NFKBIA, MAPK8, MAPK1, MAPK13, MAPK11, MAPK12, MAPK10, MAPK14

Caption: Initially, heat stress stimulation induces NF-κB activation, and this leads to an anti-apoptosis effect involving inhibition of heat stress-induced ROS accumulation that normally mediates the activation of MAPKs. In heat-stressed HUVECs, ERK1/2 activation has an anti-apoptotic role, while activation of JNK and p38 is pro-apoptotic. The results of the present study confirm that HSP27 is an important anti-apoptotic protein, and NF-κB may modulate HSP27 expression levels and its translocation into the nucleus. In addition, HSP27 acting as a molecular chaperone may facilitate activation of this NF-κB pathway in HUVECs during heat stress recovery. Taken together, our findings suggest that this NF-κB signaling pathway involving HSP27, ROS, and MAPK is activated in response to heat stress and it confers a protective effect against heat stress-induced cell apoptosis.
